Enzyme: chlorophyllase
EC 3.1.1.14
Class: Hydrolases > Acting on ester bonds > Carboxylic-ester hydrolases
Systematic name: chlorophyll chlorophyllidohydrolase
Also called: CLH; Chlase

Reaction:
- chlorophyll + H2O = phytol + chlorophyllide

Reactions in KEGG:
- Chlorophyll a + H2O <=> Chlorophyllide + Phytol (R05618)
- Chlorophyll b + H2O <=> Chlorophyllide b + Phytol (R09068)

Substrates:
- chlorophyll; H2O

Products:
- phytol; chlorophyllide

Pathways:
- Porphyrin metabolism (map00860)
- Metabolic pathways (map01100)
- Biosynthesis of secondary metabolites (map01110)

Comment:
- Chlorophyllase has been found in higher plants, diatoms, and in the green algae Chlorella [3]. This enzyme forms part of the chlorophyll degradation pathway and is thought to take part in de-greening processes such as fruit ripening, leaf senescence and flowering, as well as in the turnover and homeostasis of chlorophyll [4]. This enzyme acts preferentially on chlorophyll a but will also accept chlorophyll b and pheophytins as substrates [5]. Ethylene and methyl jasmonate, which are known to accelerate senescence in many species, can enhance the activity of the hormone-inducible form of this enzyme [5].

Orthologs:
- chlorophyllase (K08099): Arabidopsis CLH1, CLH2

History:
- EC 3.1.1.14 created 1961, modified 2007

References:
- HOLDEN M. The breakdown of chlorophyll by chlorophyllase. Biochem J 78:359-64 (1961) PMID:13715233
- KLEIN AO and VISHNIAC W. Activity and partial purification of chlorophyllase in aqueous systems. J Biol Chem 236:2544-7 (1961) PMID:13756631
- Tsuchiya T et al. Cloning of chlorophyllase, the key enzyme in chlorophyll degradation: finding of a lipase motif and the induction by methyl jasmonate. Proc Natl Acad Sci U S A 96:15362-7 (1999) PMID:10611389
- Okazawa A et al. Characterization and subcellular localization of chlorophyllase from Ginkgo biloba. Z Naturforsch [C] 61:111-7 (2006) PMID:16610227
- Hortensteiner S. Chlorophyll degradation during senescence. Annu Rev Plant Biol 57:55-77 (2006) PMID:16669755
